Ras/Raf/MEK/ERK and PI3K/PTEN/Akt/mTOR Inhibitors: Rationale and Importance to Inhibiting These Pathways in Human Health
Ras/Raf/MEK/ERK and PI3K/PTEN/Akt/mTOR Inhibitors: Rationale and Importance to Inhibiting These Pathways in Human Health. William H. Chappell, et al. Oncotarget. 2011 Mar;2(3):135-164. PMC3260807, F4

Chemotherapeutic drugs such as Doxorubicin and Docetaxel may also induce the Raf/MEK/ERK pathway which may contribute to emergence of drug resistant clones. The Raf/MEK/ERK pathway may regulate downstream transcription factors such as GATA-1 which control the transcription of genes such as XRCC1 and ERCC1 which are involved in DNA repair and their aberrant expression may contribute to drug resistance. Treatment of drug resistant cells with MEK inhibitors, or combined treatments consisting of a chemotherapeutic drug and a MEK inhibitor, may be an effective approach to prevent drug resistance. Treatment of certain cancer initiating cells with Akt or mTOR inhibitors may prevent their reemergence. Various components of the Ras/PI3K/PTEN/Akt/mTOR pathway are implicated in drug resistance. Changes in Akt expression may occur to mutations at PI3K or PTEN. Furthermore, altered expression of microRNAs may be involved in decreasing PTEN expression which results in drug resistance. The roles of these various genetic changes in cancer initiating cells are beginning to become apparent. Chemotherapeutic drugs are indicated in irregular black elipses. Treatment of certain cancer initiating cells with Akt or mTOR inhibitors may prevent their reemergence. Signaling molecules promoting phosphorylation events are indicated in green. Stimulatory signaling events are indicted in green lines with a green arrow before the target of the phosphorylation. Small molecule inhibitors are indicated in red. Inhibitory phosphorylation events are indicated in red lines with a block on the end before the target of the inhibition. More tentative inhibitory phosphorylation events are indicated in dotted red lines with a block on the end before the target of the inhibition. Inhibitory signaling or proapoptotic molecules or inactivated molecules are indicated in yellow. A growth factor and a growth factor receptor are indicated in purple. Active transcription factors are indicated in purple diamonds. Inactivated transcription factors are indicated in yellow diamonds.

Automatic matches of the figure's words to Homo sapiens gene names (unchecked): ATM, MDM2, DDR1, PTEN, BRAF, PDK1, CIC, CTNNB1
